Organism: Homo sapiens
EC: 1.3.3.6
Location: Peroxisome
General function: Involved in acyl-CoA dehydrogenase activity
Specific function: Oxidizes the CoA esters of the bile acid intermediates di- and tri-hydroxycholestanoic acids.
Domains: Acyl-CoA_dh_M (PF02770), ACOX (PF01756)

Reactions:
(25R)-3-alpha,7-alpha,12-alpha-trihydroxy-5-beta-cholestan-26-oyl-CoA+Water + acceptor = (24R,25R)-3-alpha,7-alpha,12-alpha,24-tetrahydroxy-5-beta-cholestan-26-oyl-CoA+reduced acceptor (experimental data)
(25S)-3alpha,7alpha,12alpha-Trihydroxy-5beta-cholestan-26-oyl-CoA+Acceptor = 3a,7a,12a-Trihydroxy-5b-cholest-24-enoyl-CoA+Reduced acceptor (experimental data; R08735)
(25S)-3alpha,7alpha-Dihydroxy-5beta-cholestanoyl-CoA+Acceptor = 3a,7a-Dihydroxy-5b-cholest-24-enoyl-CoA+Reduced acceptor (experimental data; R08740)

Pathways:
27-Hydroxylase Deficiency (SMP00720); Cerebrotendinous Xanthomatosis (CTX) (SMP00315); Congenital Bile Acid Synthesis Defect Type II (SMP00314); Congenital Bile Acid Synthesis Defect Type III (SMP00318); Familial Hypercholanemia (FHCA) (SMP00317); Peroxisome (map04146); PPAR signaling pathway (map03320); Primary bile acid biosynthesis (map00120); Primary bile acid biosynthesis (map00120); Zellweger Syndrome (SMP00316)

Associated metabolites:
FAD; Water; Palmityl-CoA; Heptadecanoyl CoA; Stearoyl-CoA; Eicosanoyl-CoA; Acetyl-CoA; Propionyl-CoA; Butyryl-CoA; Pentanoyl-CoA; Heptanoyl-CoA; Octanoyl-CoA; Nonanoyl-CoA; Decanoyl-CoA (n-C10:0CoA); Undecanoyl-CoA; Lauroyl-CoA; Tetracosanoyl-CoA; Crotonoyl-CoA; Glutaconyl-CoA; trans-2-Hexenoyl-CoA; (2E)-Octenoyl-CoA; (2E)-Decenoyl-CoA; (2E)-Tetradecenoyl-CoA; 3Z-dodecenoyl-CoA; (2E)-Dodecenoyl-CoA; Isobutyryl-CoA; 2-Methylhexanoyl-CoA; Isovaleryl-CoA; Pristanoyl-CoA; 2-Methylbutyryl-CoA; Acrylyl-CoA; (2E)-Hexadecenoyl-CoA; trans-Octadec-2-enoyl-CoA; Hexanoyl-CoA; Tridecanoyl-CoA; (25S)-3alpha,7alpha,12alpha-Trihydroxy-5beta-cholestan-26-oyl-CoA; 3a,7a,12a-Trihydroxy-5b-cholest-24-enoyl-CoA; (25S)-3alpha,7alpha-Dihydroxy-5beta-cholestanoyl-CoA; 3a,7a-Dihydroxy-5b-cholest-24-enoyl-CoA; Bile acid

Gene Ontology:
Biological process: fatty acid beta-oxidation using acyl-CoA oxidase; bile acid biosynthetic process
Cellular component: peroxisomal matrix
Component: microbody; peroxisome; organelle; membrane-bounded organelle; intracellular membrane-bounded organelle
Function: acyl-coa oxidase activity; oxidoreductase activity, acting on the ch-ch group of donors, oxygen as acceptor; binding; catalytic activity; nucleoside binding; purine nucleoside binding; adenyl nucleotide binding; oxidoreductase activity; fad or fadh2 binding; oxidoreductase activity, acting on the ch-ch group of donors; acyl-coa dehydrogenase activity
Molecular function: pristanoyl-CoA oxidase activity; 3alpha,7alpha,12alpha-trihydroxy-5beta-cholestanoyl-CoA 24-hydroxylase activity; acyl-CoA dehydrogenase activity; flavin adenine dinucleotide binding; fatty acid binding
Process: oxidation reduction; fatty acid metabolic process; monocarboxylic acid metabolic process; carboxylic acid metabolic process; oxoacid metabolic process; organic acid metabolic process; cellular metabolic process; fatty acid beta-oxidation; fatty acid catabolic process; metabolic process

References:
PMID 14702039, PMID 15489334, PMID 18083107, PMID 16641997, PMID 8943006

Protein: Peroxisomal acyl-coenzyme A oxidase 2 (gene ACOX2, UniProt Q99424, HMDBP00164, locus 3p14.3); also called 3-alpha,7-alpha,12-alpha-trihydroxy-5-beta-cholestanoyl-CoA 24-hydroxylase, 3-alpha,7-alpha,12-alpha-trihydroxy-5-beta-cholestanoyl-CoA oxidase, THCA-CoA oxidase, THCCox, Trihydroxycoprostanoyl-CoA oxidase